Microglia pathogen phagocytosis pathway
Organism: Mus musculus. WikiPathways WP3626.
Classified as: innate immune response pathway; Alzheimer's disease pathway; microglial cell

Pathogens are recognized by complement C1q or immunoglobulin (IgG) that bind to microglia complement receptors (e.g., ITGAM/ITGB2) or Fc-receptors (e.g., FCGR1) that signal via the immunoreceptor tyrosine-based activation motif (ITAM)-containing adaptor molecules TYROBP or FCER1G, respectively. Alternatively, pathogens are directly recognized by classical innate immune receptors (e.g., TREM2) that require the interaction with TYROBP for further signaling.

This pathway was converted from the original human pathway to mouse.

Steps of the pathway (the order is not curated; it follows the arrows of the diagram):
1. (C1qa, C1qb, C1qc) leads to Pathogen (dashed line)
2. Pathogen leads to (Trem1, Trem2, Trem3) (dashed line)
3. Pathogen leads to (Itgam, Itgb2) (dashed line)
4. Pathogen leads to Fcgr1 [microglia] (dashed line)
5. IgG leads to Pathogen (dashed line)
6. (Plcg2 {P}, Lat, Vav1, Vav2, Vav3) leads to (Rac1, Rac2, Rac3) (inhibited by Ptpn6 [microglia])
7. (Rac1, Rac2, Rac3) leads to (Ncf1 {P}, Ncf4, Ncf2, Rac1, Rac2, Rac3, Cybb, Cyba)
8. (Rac1, Rac2, Rac3) leads to Nckap1l [microglia]
9. (Ncf1 {P}, Ncf4, Ncf2, Rac1, Rac2, Rac3, Cybb, Cyba) is converted to Oxygen
10. Oxygen inhibits Pathogen (dashed line)
11. Nckap1l [microglia] leads to Arpc1b [microglia]
12. Arpc1b [microglia] leads to Actin reorganization [microglia]
13. Actin reorganization [microglia] leads to Phagocytosis migration [microglia]
14. Lyn [microglia] leads to (Tyrobp {P}, Fcer1g {P})
15. Lyn [microglia] leads to Siglece {P} [microglia]
16. Hck [microglia] leads to (Tyrobp {P}, Fcer1g {P})
17. Hck [microglia] leads to Siglece {P} [microglia]
18. Ptpn6 [microglia] inhibits Syk [microglia] (dashed line)
19. Syk [microglia] leads to Plcg2 {P} [microglia]
20. Syk [microglia] leads to Pik3 {P} [microglia]
21. Plcg2 {P} [microglia] leads to PIP2 [microglia]
22. PIP2 [microglia] is converted to PIP3 [microglia] (stimulated by Pik3 {P} [microglia] (itself inhibited by Ptpn6 [microglia]))
23. Pik3 {P} [microglia] leads to Ncf1 [microglia]
24. Cybb [microglia] is converted to (Ncf1 {P}, Ncf4, Ncf2, Rac1, Rac2, Rac3, Cybb, Cyba)
25. (Ncf4, Ncf2, Ncf1) is converted to (Ncf1 {P}, Ncf4, Ncf2, Rac1, Rac2, Rac3, Cybb, Cyba)

Also drawn, without a connecting line: Pik3 (Pik3r1, Pik3cg, Pik3ca, Pik3cd, Pik3cb, Pik3r2, Pik3c3, Pik3c2a, Pik3r6, Pik3r3)

Gene products (41): Hck, C1qa, Tyrobp, Syk, Pik3r1, Siglece, Trem1, Fcer1g, Fcgr1, Itgam, Trem2, Trem3, Itgb2, Lyn, Ptpn6, Plcg2, Lat, Rac1, Rac2, Rac3, Vav1, Vav2, Vav3, Nckap1l, Arpc1b, Ncf4, Ncf2, Ncf1, Cybb, Cyba, C1qb, C1qc, Pik3cg, Pik3ca, Pik3cd, Pik3cb, Pik3r2, Pik3c3, Pik3c2a, Pik3r6, Pik3r3

Small molecules: Oxygen (HMDB0001377), PIP2 (Wikidata Q27088398), PIP3 (HMDB0004249)

Diagram labels: Oxidative burst; Microglia; Vesicle
Notes on components:
- Siglece {P}: Siglece interacts with Ptpn6 according to BioGRID
References:
- Zhang B et al. (2013) Integrated systems approach identifies genetic nodes and networks in late-onset Alzheimer's disease. Cell. PMID 23622250